# colibactin biosynthesis malonyl-CoA transacylase
KEGG ortholog K26569
Symbol: clbG

Reactions catalysed
- L-Serine <=> Aminomalonyl-[acp] (R13249)

Pathways
- Nonribosomal peptide structures (map01054)
